One subsystem of Koduru2022 - Lactococcus lactis subsp. cremoris NZ9000 (BioModels MODEL2210190009), a genome-scale metabolic model of Lactococcus cremoris subsp. cremoris NZ9000: 12 reactions and 12 genes.

- Butanoyl-CoA + H + Nicotinamide adenine dinucleotide reduced <=> Butanal + Coenzyme_A + NAD+ in the cytoplasm. butyraldehyde:NAD+ oxidoreductase (CoA-acetylating) (EC 1.2.1.10), encoded by COBRAProtein7.
- (R)-Acetoin + Coenzyme_A + NAD+ => Acetaldehyde + Acetyl_CoA + H + Nicotinamide adenine dinucleotide reduced in the cytoplasm. acetoin dehydrogenase complex, E1 component, beta subunit (EC 2.3.1.190), encoded by COBRAProtein406.
- 2_Oxobutanoate + H + Pyruvate => S 2 Aceto 2 hydroxybutanoate + CO2 in the cytoplasm. 2 aceto 2 hydroxybutanoate synthase (EC 2.2.1.6), encoded by COBRAProtein18.
- 2 methylbutanoyl p + ADP => 2 methyl butanoic acid + ATP in the cytoplasm. 2 methylbutanoyl p acyl kinase (EC 2.7.2.1), encoded by COBRAProtein19 or COBRAProtein20.
- 2_Methylbutanal + H2O + NAD+ <=> 2 methyl butanoic acid + 2 H + Nicotinamide adenine dinucleotide reduced in the cytoplasm. 2 methylbutanal dehydrogenase acid forming (EC 1.1.1.1), no gene assigned.
- ADP + isovaleryl_phosphate => 3 methylbutanoic acid + ATP in the cytoplasm. isovaleryl p acyl kinase (EC 2.7.2.1), encoded by COBRAProtein19 or COBRAProtein20.
- ADP + isobutyryl_phosphate => 2 methylpropanoic acid + ATP in the cytoplasm. isobutyryl p acyl kinase (EC 2.7.2.1), encoded by COBRAProtein19 or COBRAProtein20.
- (S)-2-Acetolactate + H => (R)-Acetoin + CO2 in the cytoplasm. acetolactate decarboxylase (EC 4.1.1.5), encoded by COBRAProtein22 or COBRAProtein21.
- (R)-Acetoin + NAD+ <=> Diacetyl + H + Nicotinamide adenine dinucleotide reduced in the cytoplasm. acetoin dehydrogenase (EC 1.1.1.303), encoded by COBRAProtein36 or COBRAProtein35.
- (R,R)-2,3-Butanediol + NAD+ <=> (R)-Acetoin + H + Nicotinamide adenine dinucleotide reduced in the cytoplasm. R R butanediol dehydrogenase (EC 1.1.1.4), encoded by COBRAProtein118.
- 2-methylbutanol + NAD+ <=> 2_Methylbutanal + H + Nicotinamide adenine dinucleotide reduced in the cytoplasm. alcohol dehydrogenase (2-Methylbutanol) (EC 1.1.1.1), encoded by COBRAProtein71 or COBRAProtein72 or COBRAProtein7.
- 3_methylbutanal + H + Nicotinamide adenine dinucleotide reduced <=> 3-methylbutanol + NAD+ in the cytoplasm. 3-methylbutanol dehydrogenase (EC 1.1.1.1), encoded by COBRAProtein71 or COBRAProtein72 or COBRAProtein7.

Subsystem: Butanoate metabolism